KDR: pathway-derived functional interactions
Reactome functional interaction network. Organism: Homo sapiens.

- KDR acts on [activation, catalysis, same complex, shared input] PLCG1.
- KDR acts on [activation, predicted] SHC1.
- KDR acts on [activation, same complex, shared input] BCAR1, CDC42, IQGAP1, PIK3CA, PIK3R1.
- KDR acts on [activation, shared input] PRKACA.
- KDR acts on [activation] ARF1, FES, GAB1, GRB2, JAK2, NOS3, PTPN11.
- KDR acts on [catalysis, inhibition, same complex, shared input] VEGFA.
- KDR acts on [catalysis, same complex, shared input] HSP90AA1, PIK3R2, SH2D2A, SHC2.
- KDR acts on [catalysis] MAPK11, MAPK12, MAPK13, MAPK14, RAC1, VAV1, VAV2, VAV3.
- KDR acts on and is acted on by [activation, catalysis, same complex, shared input] PTK2, PTK2B, RHOA, ROCK1, SRC.
- KDR acts on and is acted on by [activation, catalysis] ROCK2.
- KDR acts on and is acted on by [activation] PTPRJ.
- KDR acts on and is acted on by [catalysis, same complex, shared input] ITGAV, ITGB3, SHB.
- KDR inhibits (-) [inhibition, same complex, shared input] CBL.
- KDR is acted on by [activation, same complex, same reaction, shared input] DNM2.
- KDR is acted on by [activation, same complex, shared input] VTN.
- KDR is acted on by [activation] AKAP1, FBXW11, ITGA1, ITGB1, PTPN2, PTPN6.
- KDR is acted on by [catalysis, same complex, shared input] FYN.
- KDR is acted on by [expression control] EPAS1, ETS1, HIF1A.
- KDR is functionally linked, without direction, to [same complex, same reaction, shared input] MYOF.
- KDR is functionally linked, without direction, to [same complex, shared input] AXL, CRK, CTNNA1, CTNNB1, DOCK1, ELMO1, ELMO2, FLT1, FLT4, HSPG2, NCK1, NCK2, NRP1, NRP2, PAK2, PGF, PIK3CB, PIK3CD, PXN, VEGF, VEGFC, VEGFD.
- KDR is functionally linked, without direction, to [same complex] CDH5, PECAM1.